Organism: Homo sapiens
Source: Cellinker, functional category of intercellular communication

Members (963):
ACE2, ACKR1, ACKR3, ACP4, ACVR2A, ACVR2B, ACVRL1, ADAM10, ADAM12, ADAM15, ADAM17, ADAM2, ADAM20, ADAM21, ADAM23, ADAM28, ADAM9, ADGRA2, ADGRA3, ADGRE5, ADGRF5, ADGRL1, ADGRL2, ADORA1, ADORA2A, ADORA2B, ADRA1A, ADRA1B, ADRB2, AFDN, AGER, AGTR1, AGTR2, ALCAM, AMFR, AMIGO2, ANOS1, ANTXR1, ANXA1, ANXA2, APC, APCDD1, APLNR, APLP1, APLP2, APOA1, APP, AQP1, AR, ARMH4
ARRB2, ATP1B1, ATP2A2, ATXN10, AVPR2, AXL, B9D1, BCAM, BICD1, BMPR1A, BMPR1B, BOC, BSG, BST2, BTK, BTLA, BTN2A1, BTN2A2, BTN3A1, BTN3A2, BTN3A3, BTNL8, BTNL9, C1QTNF1, C1QTNF5, CA12, CA2, CADM1, CADM2, CADM3, CADM4, CALM1, CALM2, CALM3, CARD11, CASP8, CASR, CAV1, CBL, CC2D2A, CCKBR, CCR1, CCR2, CCR4, CCR5, CCR7, CD14, CD151, CD160, CD177
CD19, CD1B, CD1D, CD2, CD200, CD200R1, CD209, CD22, CD226, CD24, CD244, CD27, CD274, CD276, CD28, CD300A, CD300C, CD300E, CD300LB, CD300LF, CD300LG, CD320, CD33, CD34, CD36, CD37, CD38, CD3D, CD4, CD44, CD46, CD47, CD48, CD5, CD52, CD53, CD55, CD58, CD6, CD63, CD69, CD7, CD70, CD72, CD74, CD79A, CD79B, CD80, CD81, CD82
CD86, CD8A, CD9, CD93, CD96, CD99, CDC37, CDCP1, CDH1, CDH13, CDH2, CDH5, CDH6, CDH9, CDHR2, CDON, CEACAM1, CEACAM20, CEACAM21, CEACAM3, CEACAM4, CEACAM5, CEACAM6, CEACAM7, CEACAM8, CEP290, CERS6, CFTR, CHAD, CHL1, CISH, CLDN1, CLDN11, CLDN12, CLDN14, CLDN16, CLDN19, CLDN2, CLDN3, CLDN4, CLDN5, CLDN6, CLDN7, CLDN8, CLDN9, CLEC12B, CLEC14A, CLEC2A, CLEC2B, CLEC2D
CLEC2L, CLEC4A, CLMP, CLU, CNGA2, CNGA4, CNGB1, CNTFR, CNTN1, CNTN2, CNTN3, CNTN5, CNTNAP1, CORIN, CPAMD8, CPNE3, CR1, CR2, CRKL, CRTAM, CSF1R, CSF2RB, CSF3R, CSPG4, CTLA4, CTTN, CUBN, CXADR, CXCR1, CXCR2, CXCR4, DAG1, DCBLD2, DCC, DCHS1, DCLK3, DCN, DDR1, DDR2, DLK1, DLK2, DLL1, DLL3, DLL4, DNAJA3, DPP4, DRD2, DRD3, DSC1, DSC2
DSC3, DSCAM, DSCAML1, DSG1, DSG2, DSG4, DYM, DYSF, EDA, EDA2R, EDAR, EDNRA, EDNRB, EFNA1, EFNA2, EFNA3, EFNA4, EFNA5, EFNB1, EFNB2, EFNB3, EGFR, ELFN1, EMC1, ENG, ENTPD1, EPCAM, EPGN, EPHA1, EPHA10, EPHA2, EPHA3, EPHA4, EPHA5, EPHA6, EPHA7, EPHA8, EPHB1, EPHB2, EPHB3, EPHB4, EPHB6, EPN1, EPOR, ERBB2, ERBB3, ERBB4, ESAM, ESR1, EVC2
EZR, F11R, F2R, F2RL1, F3, FA2H, FADD, FAM187A, FAM187B, FAM200A, FAP, FAS, FASLG, FAT4, FCAMR, FCAR, FCER1A, FCGR1A, FCGR2A, FCGR2B, FCGR3B, FCGRT, FCRL1, FCRL4, FCRL6, FGFR1, FGFR2, FGFR3, FGFR4, FGFRL1, FLNA, FLRT1, FLRT2, FLRT3, FLT1, FLT4, FPR1, FPR2, FPR3, FYN, FZD6, FZD7, GABBR1, GABRB2, GAS1, GCGR, GDNF, GFAP, GFRA1, GFRA2
GFRA3, GFRA4, GGT1, GGT2P, GHR, GJA4, GLG1, GNA11, GNA13, GNA15, GNAI1, GNAI2, GNAI3, GNAS, GNB1, GNB3, GP1BA, GP1BB, GP5, GP6, GP9, GPC1, GPC4, GPC5, GPC6, GPHA2, GPI, GPIHBP1, GPR26, GPR37, GRB7, GRK2, GRK5, GRM1, GRM2, GRM4, GRM5, GRM7, GRM8, GUCY2D, HAS2, HAVCR1, HBEGF, HCST, HHIP, HHLA2, HIDE1, HJV, HLA-A, HLA-B
HLA-C, HLA-DRA, HLA-DRB1, HLA-E, HLA-F, HLA-G, HMMR, HNRNPK, HSP90AA1, HSP90AB1, HTR1A, HTR1B, HTR1D, HTR2A, HTR4, HTR6, HYCC2, ICAM1, ICAM2, ICAM3, ICAM4, ICAM5, ICOS, ICOSLG, IFITM1, IFNAR1, IFNAR2, IFNGR1, IFNGR2, IGDCC3, IGDCC4, IGF1R, IGF2R, IGFLR1, IGKV1-16, IGSF11, IGSF21, IGSF3, IGSF5, IGSF8, IGSF9B, IL10RA, IL10RB, IL12RB1, IL17RA, IL17RC, IL18R1, IL1R1, IL1R2, IL1RAP
IL1RAPL1, IL1RAPL2, IL1RL1, IL20RA, IL23R, IL2RA, IL2RB, IL2RG, IL4R, IL6R, IL6ST, IL7R, IL9R, ILDR1, ILDR2, INSR, IRS4, ISLR2, ITGA1, ITGA2, ITGA2B, ITGA3, ITGA4, ITGA5, ITGA6, ITGA7, ITGA9, ITGAD, ITGAL, ITGAM, ITGAV, ITGAX, ITGB1, ITGB2, ITGB3, ITGB3BP, ITGB4, ITGB5, ITGB7, ITLN1, ITM2B, IYD, IZUMO1, JAG1, JAG2, JAK1, JAK2, JAM2, JAM3, JAML
KCNA1, KCNA2, KCNAB1, KDR, KIAA0319L, KIR2DL1, KIR2DL2, KIR2DL3, KIR2DL4, KIR2DL5A, KIR2DS1, KIR2DS2, KIR2DS4, KIR3DL1, KIR3DL2, KIRREL1, KIRREL3, KIT, KL, KLRB1, KLRC1, KLRD1, KLRF1, KLRF2, KLRG1, KLRK1, KREMEN1, KREMEN2, L1CAM, LAIR1, LAYN, LCK, LCTL, LDLR, LEPR, LGALS3BP, LHCGR, LIFR, LILRA1, LILRA2, LILRA3, LILRA4, LILRA5, LILRA6, LILRB1, LILRB2, LILRB3, LILRB4, LILRB5, LIN7B
LINGO1, LIPH, LNX1, LPAR1, LPAR2, LPAR3, LPAR4, LPL, LRFN1, LRFN2, LRFN3, LRFN4, LRFN5, LRIG1, LRIT1, LRIT2, LRP1, LRP12, LRP2, LRP3, LRP4, LRP6, LRP8, LRPAP1, LRRC4, LRRC4B, LRRC4C, LRRC52, LRRN1, LRRN2, LRRN3, LRRTM2, LRRTM3, LRRTM4, LRTM2, LSAMP, LSR, LTB, LTBR, LVRN, LY6G6F, LY9, LYN, LYPD6, MADCAM1, MAG, MAGI1, MBP, MCAM, MDGA1
MERTK, MET, MFAP3L, MFRP, MGLL, MICA, MICB, MILR1, MKS1, MMP14, MMP15, MMP16, MOG, MPDZ, MPIG6B, MPL, MPZ, MPZL1, MPZL2, MPZL3, MRC1, MS4A1, MSN, MST1R, MTNR1A, MTNR1B, MUC1, MUC15, MUC20, MUSK, MXRA8, MYO1D, NAALAD2, NAALADL1, NCAM1, NCAM2, NCOR1, NCR1, NCR2, NCR3, NCR3LG1, NCSTN, NECTIN1, NECTIN2, NECTIN3, NECTIN4, NEGR1, NEO1, NETO2, NFASC
NGFR, NLGN1, NLGN2, NLGN3, NLGN4X, NOTCH1, NOTCH2, NOTCH3, NOTCH4, NPR2, NPTN, NRCAM, NRP1, NRP2, NRXN1, NRXN2, NRXN3, NT5E, NTM, NTNG1, NTNG2, NTRK1, NTRK3, OCLN, OMG, OPCML, OPRD1, OPRL1, OPRM1, OSCAR, OSMR, P2RY12, PA2G4, PARD3, PARD6A, PATJ, PCDHAC1, PCDHB3, PCDHB7, PCDHGA7, PCDHGB4, PCDHGB6, PCSK4, PDCD1, PDCD1LG2, PDGFRA, PDGFRB, PEAR1, PECAM1, PEPD
PGF, PIGR, PIK3CA, PIK3R1, PILRA, PILRB, PLAUR, PLB1, PLGRKT, PLVAP, PLXDC1, PLXNA1, PLXNA2, PLXNA3, PLXNA4, PLXNB1, PLXNB2, PLXNB3, PLXNC1, PLXND1, PODXL, PODXL2, PON2, PPP2R2B, PRKCZ, PRLR, PRND, PRNP, PROCR, PRRG4, PRSS55, PRTG, PTAFR, PTCH1, PTCH2, PTGDR, PTGFRN, PTGIR, PTK2, PTK7, PTPN13, PTPRC, PTPRD, PTPRF, PTPRG, PTPRK, PTPRM, PTPRO, PTPRS, PTPRT
PTPRU, PTPRZ1, PVR, RAET1E, RAET1G, RAET1L, RAMP1, RAMP2, RAMP3, RECK, RET, RGMB, RGS19, RHAG, RHBDL2, ROBO1, ROBO3, ROBO4, ROR2, RPH3A, RPSA, RTN4, RTN4R, RTN4RL1, S1PR1, S1PR3, SARAF, SCN1B, SCN2B, SCTR, SDC1, SDC2, SDC4, SDK2, SELE, SELL, SELP, SELPLG, SEMA4A, SEMA4B, SEMA4C, SEMA4D, SEMA4F, SEMA4G, SEMA5A, SEMA5B, SEMA6A, SEMA6B, SEMA6C, SEMA6D
SEMA7A, SFRP1, SFTPA1, SFTPA2, SGCG, SH2B3, SHANK2, SHH, SHISA4, SIGLEC1, SIGLEC10, SIGLEC12, SIGLEC14, SIGLEC15, SIGLEC5, SIGLEC6, SIGLEC7, SIGLEC8, SIGLEC9, SIRPA, SIRPB1, SIRPG, SLAMF1, SLAMF6, SLAMF7, SLAMF9, SLC3A2, SLC52A2, SLITRK2, SLITRK3, SLITRK4, SLITRK6, SMAP1, SMO, SORL1, SORT1, SPACA6, SPN, SRC, SRGN, ST14, ST6GAL1, STAB1, STUB1, SV2B, SYK, SYT1, SYTL3, TARM1, TBXA2R
TCTN1, TCTN2, TCTN3, TECTB, TEK, TEX101, TF, TFR2, TFRC, TGFBR1, TGFBR2, TGOLN2, THSD7A, THY1, TIE1, TIGIT, TIMD4, TJP1, TJP2, TJP3, TLR2, TLR4, TLR6, TMEM123, TMEM132A, TMEM161A, TMEM167A, TMEM216, TMEM259, TMEM53, TMEM59L, TMEM67, TMEM81, TMEM95, TMIGD2, TMIGD3, TNFRSF10A, TNFRSF10B, TNFRSF10C, TNFRSF11A, TNFRSF11B, TNFRSF12A, TNFRSF13B, TNFRSF13C, TNFRSF14, TNFRSF17, TNFRSF18, TNFRSF1A, TNFRSF1B, TNFRSF21
TNFRSF25, TNFRSF4, TNFRSF6B, TNFRSF8, TNFSF11, TNFSF12, TNFSF13, TNFSF13B, TNFSF14, TNFSF15, TNFSF18, TNFSF4, TNFSF8, TPO, TPSG1, TRAF2, TREM1, TREM2, TREML1, TREML2, TRHDE, TRIP6, TRPV5, TSHR, TSPAN1, TSPAN10, TSPAN13, TSPAN14, TSPAN15, TSPAN17, TSPAN3, TSPAN33, TSPAN5, TTYH1, TYRO3, TYROBP, ULBP1, ULBP2, ULBP3, UNC5A, UNC5B, UNC5C, UNC5D, VAPA, VASP, VCAM1, VIPR1, VLDLR, VSIG10, VSIG10L
VSIG4, VSIG8, VSIR, VSTM2B, VSTM2L, VSTM4, VTCN1, WBP1, WLS, YIF1A, YIF1B, YWHAQ, ZYX

Category: cell adhesion